3-deoxy-D-manno-octulosonate biosynthesis in Brucella abortus (strain S19)

Class: Carbohydrate biosynthesis

Sub-pathway: 3-deoxy-D-manno-octulosonate from D-ribulose 5-phosphate
Step 2 of 3: 2-dehydro-3-deoxyphosphooctonate aldolase, gene kdsA (BAbS19_I10740), UniProt B2S5Y4, EC 2.5.1.55
  D-arabinose 5-phosphate + phosphoenolpyruvate + H2O = 3-deoxy-alpha-D-manno-2-octulosonate-8-phosphate + phosphate [RHEA:14053]
  Location: Cytoplasm
  Evidence for the pathway: by sequence model
